Reaction: Beta-D-Mannosyldiacetylchitobiosyldiphosphodolichol, human uterine homolog + 10 GDP = N,N'-Diacetylchitobiosyldiphosphodolichol, human uterine homolog + 10 GDP-alpha-D-mannose
Not balanced or not checked.
Compounds:
- Beta-D-Mannosyldiacetylchitobiosyldiphosphodolichol, human uterine homolog (MNXM1101246; biggM:mpdol_U), C47H80N2O22P2, charge -2, SMILES CC(=O)N[C@H]1[C@H](O[C@H]2[C@H](O)[C@@H](NC(C)=O)[C@@H](OP(=O)([O-])OP(=O)([O-])OCCC(C)CC/C=C(\C)CC/C=C(\C)CC/C=C(\C)CCC=C(C)C)O[C@@H]2CO)O[C@H](CO)[C@@H](O[C@@H]2O[C@H](CO)[C@@H](O)[C@H](O)[C@@H]2O)[C@@H]1O
- GDP (MNXM1103285; chebi:58189), C10H12N5O11P2, charge -3, SMILES NC1=NC2=C(N=CN2[C@@H]2O[C@H](COP(=O)([O-])OP(=O)([O-])[O-])[C@@H](O)[C@H]2O)C(=O)N1
- N,N'-Diacetylchitobiosyldiphosphodolichol, human uterine homolog (MNXM1103895; biggM:chito2pdol_U), C41H70N2O17P2, charge -2, SMILES CC(=O)N[C@H]1[C@@H](OP(=O)([O-])OP(=O)([O-])OCCC(C)CC/C=C(/C)CC/C=C(\C)CC/C=C(\C)CCC=C(C)C)O[C@H](CO)[C@@H](O[C@@H]2O[C@H](CO)[C@@H](O)[C@H](O)[C@H]2NC(C)=O)[C@@H]1O
- GDP-alpha-D-mannose (MNXM1104188; chebi:57527), C16H23N5O16P2, charge -2, SMILES NC1=NC2=C(N=CN2[C@@H]2O[C@H](COP(=O)([O-])OP(=O)([O-])O[C@H]3O[C@H](CO)[C@@H](O)[C@H](O)[C@@H]3O)[C@@H](O)[C@H]2O)C(=O)N1

The same reaction in each source database:
- BiGG: GDP C10H12N5O11P2 + H+ + 0.1 Beta-D-Mannosyldiacetylchitobiosyldiphosphodolichol, human uterine homolog = GDP-D-mannose + 0.1 N,N'-Diacetylchitobiosyldiphosphodolichol, human uterine homolog

Names: GDPmannose:chitobiosyldiphosphodolichol beta-D-mannosyltransferase (uterus)

Source identifiers: BiGG BDMT_U
MetaNetX MNXR142672
